Dopamine Antagonists
Rattus norvegicus, Comparative Toxicogenomics Database, MeSH D018492

Dopamine Antagonists results in increased expression of mRNA:
- Gad1 (PMID 15044549)
